Organism: Homo sapiens

Ligands in cell-cell communication lists:
- Aldosterone: listed by MEBOCOST, MetaLinksDB; metabolite nuclear receptor; metabolite activation; metabolite binding; score 998; metabolite inhibition
- Corticosterone: listed by MEBOCOST, MetaLinksDB; metabolite nuclear receptor; metabolite activation; metabolite binding; score 980; metabolite inhibition
- Deoxycorticosterone: listed by MEBOCOST, MetaLinksDB; metabolite nuclear receptor; metabolite activation; metabolite binding; score 880
- 11beta-Hydroxyprogesterone: listed by MetaLinksDB; metabolite binding; score 594
- 17-Epiestriol: listed by MetaLinksDB; metabolite binding; score 393
- 17-Hydroxyprogesterone: listed by MetaLinksDB; metabolite binding; score 521
- 17a-Ethynylestradiol: listed by MetaLinksDB; metabolite binding; score 230
- 5b-Dihydrotestosterone: listed by MetaLinksDB; metabolite binding; score 212
- 9-cis-Retinoic acid: listed by MetaLinksDB; metabolite binding; score 283
- Aldo (made or released through CYP11B2): listed by CellChatDB v2; Aldo signalling; non-protein signaling; PMID 28116713
- AldosteroneCorticosterone (made or released through CYP11B2): listed by CellPhoneDB v5; Signaling by Steroids; ligand-receptor
- Androstanedione: listed by MetaLinksDB; metabolite binding; score 290
- Androstenedione: listed by MetaLinksDB; metabolite binding; score 342
- Androstenol: listed by MetaLinksDB; metabolite binding; score 438
- Betamethasone: listed by MetaLinksDB; metabolite activation; score 700
- Bexarotene: listed by MetaLinksDB; metabolite binding; score 274
- Budesonide: listed by MetaLinksDB; metabolite binding; score 790; metabolite activation
- CYP11B1 (Cytochrome P450 11B1, mitochondrial): listed by OmniPath ligrecextra; PMID 28116713
- CYP11B2 (Cytochrome P450 11B2, mitochondrial): listed by OmniPath ligrecextra; PMID 28116713
- CYP21A2 (Steroid 21-hydroxylase): listed by OmniPath ligrecextra
- Calcitriol: listed by MetaLinksDB; metabolite binding; score 518
- Cholic acid: listed by MetaLinksDB; metabolite binding; score 388
- Cort (made or released through CYP11B1): listed by CellChatDB v2; Cort signalling; non-protein signaling; PMID 28116713
- Cortexolone: listed by MetaLinksDB; metabolite activation; score 779
- Corticosterone (made or released through CYP11B1): listed by CellPhoneDB v5; Signaling by Steroids; ligand-receptor; PMID 3037703
- Cortisol: listed by MetaLinksDB; metabolite activation; score 863
- Cortisone: listed by MetaLinksDB; metabolite activation; score 797
- Crustecdysone: listed by MetaLinksDB; metabolite binding; score 334
- DOC (made or released through CYP21A2): listed by CellChatDB v2; Desoxycorticosterone signalling; non-protein signaling
- Danazol: listed by MetaLinksDB; metabolite binding; score 347
- Desoximetasone: listed by MetaLinksDB; metabolite binding; score 435
- Desoxycorticosterone (made or released through CYP21A2): listed by CellPhoneDB v5; Signaling by Steroids; ligand-receptor
- Dexamethasone: listed by MetaLinksDB; metabolite binding; score 968; metabolite activation
- Dihydrotestosterone: listed by MetaLinksDB; metabolite binding; score 482
- Drospirenone: listed by MetaLinksDB; metabolite binding; score 861; metabolite inhibition
- Epitestosterone: listed by MetaLinksDB; metabolite binding; score 291
- Eplerenone: listed by MetaLinksDB; metabolite binding; score 987; metabolite inhibition
- Estradiol: listed by MetaLinksDB; metabolite binding; score 454
- Ethynodiol Diacetate: listed by MetaLinksDB; metabolite binding; score 351
- Fludrocortisone: listed by MetaLinksDB; metabolite binding; score 837; metabolite activation
- Flunisolide: listed by MetaLinksDB; metabolite binding; score 294
- Fluocinonide: listed by MetaLinksDB; metabolite binding; score 437
- Fluorometholone: listed by MetaLinksDB; metabolite binding; score 249
- Flurandrenolide: listed by MetaLinksDB; metabolite binding; score 346
- Fluticasone propionate: listed by MetaLinksDB; metabolite binding; score 873; metabolite inhibition
- Glycerol: listed by MetaLinksDB; metabolite binding; score 818
- Isoursodeoxycholic acid: listed by MetaLinksDB; metabolite binding; score 393
- Liothyronine: listed by MetaLinksDB; metabolite binding; score 335
- Lithocholic acid: listed by MetaLinksDB; metabolite binding; score 518
- Methyltestosterone: listed by MetaLinksDB; metabolite binding; score 352
- Mifepristone: listed by MetaLinksDB; metabolite binding; score 805
- Nandrolone: listed by MetaLinksDB; metabolite binding; score 363
- Norethindrone: listed by MetaLinksDB; metabolite binding; score 446
- Oleic acid: listed by MetaLinksDB; metabolite binding; score 388
- PA(16:0/16:0): listed by MetaLinksDB; metabolite binding; score 484
- Polyethylene glycol: listed by MetaLinksDB; metabolite binding; score 800
- Potassium: listed by MetaLinksDB; metabolite binding; score 885
- Prednisolone: listed by MetaLinksDB; metabolite binding; score 985; metabolite activation
- Progesterone: listed by MetaLinksDB; metabolite inhibition; metabolite binding; score 984; metabolite activation
- Spironolactone: listed by MetaLinksDB; metabolite binding; score 999; metabolite inhibition; metabolite activation
- Stanozolol: listed by MetaLinksDB; metabolite binding; score 301
- Sulfate: listed by MetaLinksDB; metabolite binding; score 800
- Testosterone: listed by MetaLinksDB; metabolite binding; score 442
- Testosterone Propionate: listed by MetaLinksDB; metabolite binding; score 310
- Triamcinolone: listed by MetaLinksDB; metabolite inhibition; score 700; metabolite activation
- all-trans-Retinoic acid: listed by MetaLinksDB; metabolite binding; score 426

Receptor: NR3C2
Protein name: Mineralocorticoid receptor